Curated chemical-gene interactions, Comparative Toxicogenomics Database
Organism: Rattus norvegicus

The compound results in increased expression of mRNA:
- A3galt2, Abl2, Actg1, Adam9, B4galt1, Calu, Cd55, Ckap4, Clic1, Col12a1, Eng, Enpp3, Erp29, Fn1, Kdelr3, Kpna2, Lgmn, Litaf, Loxl2, Lrat, Myct1, Nfkbiz, Nrip3, Pdia6, Pgk1, Plp2, Pros1, Ptrh1, Ran, Rangap1, S100a11, S100a4, Slc39a11, Slc41a2, Thbs1, Timp1, Tlr2, Tmem97, Tnc, Tpm4, Tubb4b, Tubb5, Tubb6, Ube2l3, Vcan (PMID 21983523)

The compound results in decreased expression of mRNA:
- Abca8a, Adamts4, Atp2b2, Cbx7, Ecm2, Hmgcs2, Omd, Slc2a4, Sult5a1, Tnfsf10 (PMID 21983523)

The compound results in increased expression of protein:
- Fgf2, Nos2, Tgfb1 (PMID 12180796)

The compound affects the expression of protein:
- Vwf (PMID 11026604)

Interactions in context:
- DRD1 protein affects the susceptibility to the compound (PMID 8103596)
- the compound binds to and results in increased activity of DRD1 protein (PMID 1724532)

Effects on cell and tissue processes:
- Enalapril promotes the reaction [the compound results in decreased regulation of blood pressure], in Carotid Arteries (PMID 2453748)
- the compound results in decreased regulation of blood pressure, in Carotid Arteries (PMID 2453748)
- [SCH 23390 binds to and results in decreased activity of DRD1 protein] inhibits the reaction [the compound results in decreased regulation of blood pressure], in Carotid Arteries (PMID 2453748)
- SCH 23390 inhibits the reaction [the compound results in decreased regulation of blood pressure], in Carotid Arteries (PMID 2453748)

Compound: Fenoldopam (MeSH D018818)
